Dihydroxycarbazepine
KEGG compound C07495
Also called: 10,11-Dihydro-10,11-dihydroxy-5H-dibenzazepine-5-carboxamide; 10,11-Dihydroxycarbamazepine

Properties:
  Formula: C15H14N2O3
  Exact mass: 270.1004
  Mol weight: 270.28

Reactions:
  Carbamazepine-10,11-epoxide + H2O <=> Dihydroxycarbazepine (R08314, EC 3.3.2.-)
  10-Hydroxycarbazepine <=> Dihydroxycarbazepine (R08322)

Pathways:
  Drug metabolism - cytochrome P450 (map00982)

Cross-references:
  CAS: 35079-97-1
  PubChem: 9698
  ChEBI: 4592
  J-GLOBAL: J372.992C
